MNXR204979: reaction in the MetaNetX namespace

Reaction: Gemfibrozil glucuronide (MNXM167794) [side 1] + H(+) (MNXM1) [side 1] + ADP (MNXM40333) [side 1] + phosphate (MNXM9) [side 1] = Gemfibrozil glucuronide (MNXM167794) [side 2] + ATP (MNXM3) [side 1] + H2O (WATER) [side 1]
Mass and charge balanced. Transport between compartments.

The same reaction in each source database:
- VMH GMFL_GLCabc: Water [cytosol] + ATP [cytosol] + Gemfibrozil 1-O-Beta-Glucuronide [extracellular] => h [cytosol] + ADP [cytosol] + hydrogenphosphate [cytosol] + Gemfibrozil 1-O-Beta-Glucuronide [cytosol]
